Koduru2022 - Lactobacillus fermentum ATCC 14931 (BioModels MODEL2210190004): Histidine metabolism
Organism: Limosilactobacillus fermentum ATCC 14931
10 reactions and 9 genes.

1. ATP phosphoribosyltransferase, EC 2.4.2.17
   ATP + 5-Phospho-alpha-D-ribose 1-diphosphate => Diphosphate + 1-(5-Phosphoribosyl)-ATP  (cytoplasm)
   Genes: COBRAProtein114 [HMPREF0511_RS02050]

2. phosphoribosyl-ATP pyrophosphatase, EC 3.6.1.31
   H2O + 1-(5-Phosphoribosyl)-ATP => H+ + Diphosphate + 1-(5-Phosphoribosyl)-AMP  (cytoplasm)
   Genes: COBRAProtein429 [HMPREF0511_RS02015]

3. phosphoribosyl-AMP cyclohydrolase, EC 3.5.4.19
   H2O + H+ + 1-(5-Phosphoribosyl)-AMP => 1-(5-Phosphoribosyl)-5-[(5-phosphoribosylamino)methylideneamino]imidazole-4-carboxamide  (cytoplasm)
   Genes: COBRAProtein427 [HMPREF0511_RS02020]

4. 1-(5-phosphoribosyl)-5-[(5-phosphoribosylamino)methylideneamino)imidazole-4-carboxamide isomerase, EC 5.3.1.16
   1-(5-Phosphoribosyl)-5-[(5-phosphoribosylamino)methylideneamino]imidazole-4-carboxamide <=> 5-[(5-phospho-1-deoxyribulos-1-ylamino)methylideneamino]-1-(5-phosphoribosyl)imidazole-4-carboxamide  (cytoplasm)
   Genes: COBRAProtein433 [HMPREF0511_RS02030]

5. Imidazole-glycerol-3-phosphate synthase, EC 4.1.3.-, 2.4.2.-
   L-Glutamine + 5-[(5-phospho-1-deoxyribulos-1-ylamino)methylideneamino]-1-(5-phosphoribosyl)imidazole-4-carboxamide => 5-Amino-1-(5-Phospho-D-ribosyl)imidazole-4-carboxamide + D-erythro-1-(Imidazol-4-yl)glycerol 3-phosphate + L-Glutamate + 2 H+  (cytoplasm)
   Genes: COBRAProtein303 [HMPREF0511_RS02025]

6. imidazoleglycerol-phosphate dehydratase, EC 4.2.1.19
   D-erythro-1-(Imidazol-4-yl)glycerol 3-phosphate + H+ => H2O + 3-(Imidazol-4-yl)-2-oxopropyl phosphate  (cytoplasm)

7. histidinol-phosphate transaminase, EC 2.6.1.9
   L-Glutamate + 3-(Imidazol-4-yl)-2-oxopropyl phosphate => 2-Oxoglutarate + H+ + L-Histidinol phosphate  (cytoplasm)
   Genes: COBRAProtein301 [HMPREF0511_RS02010]

8. histidinol-phosphatase, EC 3.1.3.15
   H2O + L-Histidinol phosphate => L-Histidinol + Phosphate  (cytoplasm)
   Genes: COBRAProtein289 [HMPREF0511_RS02060]

9. histidinol dehydrogenase, EC 1.1.1.23
   H2O + L-Histidinol + 2 NAD+ => 3 H+ + L-Histidine + 2 NADH  (cytoplasm)
   Genes: COBRAProtein288 [HMPREF0511_RS02045]

10. N Formimino L glutamate formiminohydrolase, EC 3.5.3.8
   N-Formimidoyl-L-glutamate + H2O => Formamide + L-Glutamate  (cytoplasm)
   Genes: COBRAProtein78 [HMPREF0511_RS03855]

Genes: COBRAProtein114, COBRAProtein288, COBRAProtein289, COBRAProtein301, COBRAProtein303, COBRAProtein427, COBRAProtein429, COBRAProtein433, COBRAProtein78